MNXR119602: pyruvate:alpha,beta-unsaturated carbonyl compound acetaldehydetransferase (decarboxylating)

Reaction: CO2 (MNXM13) + an (4S)-4-acetyl-2-oxo compound (MNXM148883) = an (E)-2-oxo-alk-3-ene (MNXM148884) + pyruvate (MNXM23)
Not balanced or not checked.
Compounds:
- CO2 (MNXM13; chebi:16526), CO2, charge 0, SMILES O=C=O
- an (4S)-4-acetyl-2-oxo compound (MNXM148883; metacycM:4-Acetyl-2-keto-compounds), C6H9O2*, charge 0, SMILES [*][C@@H](CC(C)=O)C(C)=O
- an (E)-2-oxo-alk-3-ene (MNXM148884; metacycM:E-2-keto-alk-3-ene), C4H5O*, charge 0, SMILES [*]/C=C/C(C)=O
- pyruvate (MNXM23; chebi:15361), C3H3O3, charge -1, SMILES CC(=O)C(=O)[O-]
EC numbers: 2.2.1.12 (3-acetyloctanal synthase)

The same reaction in each source database:
- MetaCyc RXN-15768 (pyruvate:alpha,beta-unsaturated carbonyl compound acetaldehydetransferase (decarboxylating)): pyruvate + an (E)-2-oxo-alk-3-ene + H+ = CO2 + an (4S)-4-acetyl-2-oxo compound
- ModelSEED rxn44410 (pyruvate:alpha,beta-unsaturated carbonyl compound acetaldehydetransferase (decarboxylating)): Pyruvate + H+ + E-2-keto-alk-3-ene = CO2 + 4-Acetyl-2-keto-compounds
